# [Protein]-dehydroalanine
KEGG compound C21861

## Properties
  Formula: C4H4N2O2R2

## Reactions
  NAD+ + Glycine + [Protein]-L-cysteine <=> ADP-5-ethyl-4-methylthiazole-2-carboxylate + Nicotinamide + [Protein]-dehydroalanine + 3 H2O (R10685, EC 2.4.2.60)
  [Protein]-S-[5-carboxy-1-(5-O-phosphono-beta-D-ribofuranosyl)pyridin-1-ium-3-carbonyl]-L-cysteine <=> [Protein]-dehydroalanine + Pyridinium-3-carboxy-5-thiocarboxylic acid mononucleotide (R12061, EC 4.4.1.37)
  [Protein]-L-cysteine + Pyridinium-3,5-biscarboxylic acid mononucleotide + ATP <=> [Protein]-dehydroalanine + Pyridinium-3-carboxy-5-thiocarboxylic acid mononucleotide + AMP + Diphosphate (R12062, EC 4.4.1.37)
  [Protein]-S-[1-(5-O-phosphono-beta-D-ribofuranosyl)-5-(sulfanylcarbonyl)pyridin-1-ium-3-carbonyl]-L-cysteine <=> [Protein]-dehydroalanine + Pyridinium-3,5-bisthiocarboxylate mononucleotide (R12065, EC 4.4.1.37)
  [Protein]-L-cysteine + Pyridinium-3-carboxy-5-thiocarboxylic acid mononucleotide + ATP <=> [Protein]-dehydroalanine + Pyridinium-3,5-biscarboxylic acid mononucleotide + AMP + Diphosphate (R12066, EC 4.4.1.37)
  [Protein]-L-serine <=> [Protein]-dehydroalanine + H2O (R13366, EC 3.13.2.4)
  [Protein]-dehydroalanine + [Protein]-L-cysteine <=> [Protein] with lanthionine crosslink (R13367, EC 3.13.2.4)

## Comment
  Generic compound in reaction hierarchy

## Cross-references
  PubChem: 375580953
